Signal transducer and activator of transcription 5A (STAT5A) (Signal transducer and activator of transcription 5A, STAT5A, UniProt P42229)

Organism: Homo sapiens

Function
Carries out a dual function: signal transduction and activation of transcription. Mediates cellular responses to the cytokine KITLG/SCF and other growth factors. Mediates cellular responses to ERBB4. May mediate cellular responses to activated FGFR1, FGFR2, FGFR3 and FGFR4. Binds to the GAS element and activates PRL-induced transcription. Regulates the expression of milk proteins during lactation.

Reactions it takes part in
STAT5A-STAT5B complex + Signal transducer and activator of transcription 1-alpha/beta + Signal transducer and activator of transcription 3 => [Signal transducer and activator of transcription 5A (STAT5A):Signal transducer and activator of transcription 5B (STAT5B)] + Signal transducer and activator of transcription 1-alpha/beta + Signal transducer and activator of transcription 3 + STAT5A-STAT5B complex
STAT5A-STAT5B complex + [Signal transducer and activator of transcription 5A (STAT5A):Signal transducer and activator of transcription 5B (STAT5B)] => STAT5A-STAT5B complex + [Signal transducer and activator of transcription 5A (STAT5A):Signal transducer and activator of transcription 5B (STAT5B)]